GMP biosynthesis via salvage pathway in Brucella melitensis biotype 1 (strain ATCC 23456 / CCUG 17765 / NCTC 10094 / 16M)

Class: Purine metabolism

Sub-pathway: GMP from guanine
Step 1 of 1: Xanthine-guanine phosphoribosyltransferase, gene gpt (BMEI0940), UniProt Q8YH64, EC 2.4.2.-, 2.4.2.22
  guanine + 5-phospho-alpha-D-ribose 1-diphosphate => GMP + diphosphate [RHEA:25424]
  xanthine + 5-phospho-alpha-D-ribose 1-diphosphate => XMP + diphosphate [RHEA:10800]
  hypoxanthine + 5-phospho-alpha-D-ribose 1-diphosphate => IMP + diphosphate [RHEA:17973]
  Cofactors: Mg(2+)
  Location: Cell inner membrane; Peripheral membrane protein
  Evidence for the pathway: by sequence model
